An enzyme class
Reactions measured:
- O2 + 2-Oxoglutarate + Taxifolin <-> H2O + CO2 + Succinate + Quercetin

EC 1.14.20.6, flavonol synthase (SABIO-RK enzyme)
Class: Oxidoreductases > Acting on paired donors with incorporation of molecular oxygen > With 2-oxoglutarate as one donor, and the other dehydrogenated